MNXR120160: reaction in the MetaNetX namespace

Reaction: echinocandin B nucleus (MNXM17160) = cilofungin (MNXM46772)
Not balanced or not checked.

The same reaction in each source database:
- MetaCyc RXN-16524: echinocandin B nucleus => cilofungin
- ModelSEED rxn42558: echinocandin B nucleus = cilofungin
